Pathway figure: ATM-mediated DNA DSB repair pathway
Paper: BRCA-related ATM-mediated DNA double-strand break repair and ovarian aging. Volkan Turan, et al. Hum Reprod Update. 2020 Jan;26(1):43-57. PMC6935693, F2
Text mining of the figure suggests these Homo sapiens genes: RAD50, MRE11, BRCA1, ATM, RAD51, DMC1

Caption: ATM-mediated DNA DSB repair pathway. DNA damage is sensed by the MRN complex (sensor of DSBs, consisting of MRE11, RAD50 and NBS1) and 53BP1 (sensor of changes in chromatin structure) which consequently activate ATM (red arrows). MDC1 binds to γH2AX via BRCA1 and is involved in the retention of the MRN complex to chromatin and accumulation of ATM, as well as mediation of the interaction between ATM and γH2AX. ATM phosphorylates γH2AX and activates downstream pathways leading to cell cycle arrest via CHK2 and inhibition of CDC2 (at the G2/M checkpoint, as applicable to oocyte), DNA repair (via activation of DNA strand resection which leads to homologous recombination) and/or apoptosis (via c-abl and TAp63α). DNA strand resection is necessary to invade in the homologous DNA strand. The resulting single-strand (ss) DNA is coated with RPA which in turn activates ATR and leads to cell cycle arrest (via CHK1). In germ cells, RPA is eventually replaced by Rad51 and DMC1 (the latter being germ-cell-specific) through a BRCA2-mediated process, which results in the initiation of homologous recombination. DSB sensor proteins are shown in blue, effectors are shown in green and transducers are shown in red. Molecules also involved in meiotic recombination are denoted with asterisk.
